# S-adenosyl-L-methionine:hydroxyisoflavone 7-O-methyltransferase
KEGG reaction R07724

Equation
Daidzein + S-Adenosyl-L-methionine <=> Isoformononetin + S-Adenosyl-L-homocysteine

Compounds
* S-Adenosyl-L-methionine (C00019, C15H22N6O5S)
* S-Adenosyl-L-homocysteine (C00021, C14H20N6O5S)
* Daidzein (C10208, C15H10O4)
* Isoformononetin (C12125, C16H12O4)

Substrate-product pairs
* S-Adenosyl-L-methionine / S-Adenosyl-L-homocysteine (RC00003)
* Daidzein / Isoformononetin (RC00392)

Pathways
* Isoflavonoid biosynthesis (map00943)
* Biosynthesis of secondary metabolites (map01110)

Enzymes
* isoflavone 7-O-methyltransferase (EC 2.1.1.150)

Orthologs
* isoflavone-7-O-methyltransferase (K13262)
